NDEL1 (Homo sapiens): relations recorded in PhosphoSitePlus

NDEL1 has its phosphorylation controlled by CDK1 [PMID 12556484, 18669648, 20068231, 21712546, 22067460, 22617229 and 4 more]; LRRK1 [PMID 21677187, 24782546, 25814448, 36254578]; MAPK1 [PMID 12556484, 18669648, 20068231, 21712546, 22067460, 22617229 and 4 more].
NDEL1 has its state changed by CDK1 [PMID 12556484, 18669648, 20068231, 21712546, 21878504, 21987589 and 6 more].